Pathway: CTP biosynthesis via de novo pathway
Organism: Zymomonas mobilis subsp. mobilis (strain ATCC 31821 / ZM4 / CP4)

Class: Pyrimidine metabolism

Sub-pathway: UDP from UMP (UMPK route)
Step 1 of 1: Uridylate kinase, gene pyrH (ZMO1154), UniProt Q9X5E9, EC 2.7.4.22
  UMP + ATP = UDP + ADP [RHEA:24400]
  Regulation: Inhibited by UTP.
  Location: Cytoplasm
  Evidence for the pathway: by sequence model

Sub-pathway: CTP from UDP
Step 2 of 2: CTP synthase, gene pyrG (ZMO0462), UniProt Q5NQB9, EC 6.3.4.2
  UTP + L-glutamine + ATP + H2O = CTP + L-glutamate + ADP + phosphate + 2 H(+) [RHEA:26426]
  L-glutamine + H2O = L-glutamate + NH4(+) [RHEA:15889]
  UTP + NH4(+) + ATP = CTP + ADP + phosphate + 2 H(+) [RHEA:16597]
  Regulation: Allosterically activated by GTP, when glutamine is the substrate; GTP has no effect on the reaction when ammonia is the substrate. The allosteric effector GTP functions by stabilizing the protein conformation that binds the tetrahedral intermediate(s) formed during glutamine hydrolysis. Inhibited by the product CTP, via allosteric rather than competitive inhibition.
  Evidence for the pathway: by sequence model
